ZCCHC3 (Homo sapiens): relations recorded in Comparative Toxicogenomics Database

ZCCHC3 is affected by (-)-epigallocatechin 3-gallate [PMID 22079256]; aflatoxin B1 [PMID 27153756]; benzo[a]pyrene [PMID 27901495]; butanal [PMID 26079696]; doxorubicin [PMID 29803840]; ivermectin [PMID 32959892]; lead(0) [PMID 28903495]; methyl methanesulfonate [PMID 23649840]; potassium chromate [PMID 22079256]; ribonucleotide; tris(2-butoxyethyl) phosphate [PMID 29024780]; urethane [PMID 28818685]; valproic acid [PMID 17292431, 23179753, 25979313, 29154799].